Organism: Mus musculus

Receptors in cell-cell communication lists:
Epha4 (Ephrin type-A receptor 4): listed by LIANA mouse consensus
Ptprr (Receptor-type tyrosine-protein phosphatase R): listed by LIANA mouse consensus
Tnfrsf10b (Tumor necrosis factor receptor superfamily member 10B): listed by LIANA mouse consensus

Ligand: Fgfr4
Protein name: Fibroblast growth factor receptor 4